# FMN-N5-peroxide
KEGG compound C22379

Properties:
* Formula: C17H23N4O11P
* Exact mass: 490.1101
* Mol weight: 490.36

Reactions:
* Dibenzothiophene-5,5-dioxide + FMN-N5-peroxide <=> 2'-Hydroxybiphenyl-2-sulfinate + FMN-N5-oxide (R12538, EC 1.14.14.22)
* Uracil + FMN-N5-peroxide <=> Ureidoacrylate + FMN-N5-oxide (R12545, EC 1.14.99.46)
* Thymine + FMN-N5-peroxide <=> Methylureidoacrylate + FMN-N5-oxide (R12547, EC 1.14.99.46)
* Reduced FMN + Oxygen <=> FMN-N5-peroxide (R12756, EC 1.14.14.22, 1.14.99.46)

Cross-references:
* PubChem: 497619739
